Relations of Homo sapiens ISX in PhosphoSitePlus, through Pathway Commons

ISX has its phosphorylation controlled by MAPK3 [PMID 34265398].